COPS2: innate immunity interactions
Curated in InnateDB. Organism: Homo sapiens.

- NEDD8 physically associates with COPS2 (physical association). anti tag coimmunoprecipitation, epithelial cell, embryonic kidney cell line, PMID 21145461